MNXR197300: reaction in the MetaNetX namespace

Reaction: (15Z)-tetracosenoate (MNXM1108399) + sphing-4-enine (MNXM1364421) = N-(15Z-tetracosenoyl)-sphing-4-enine (MNXM168677) + H2O (WATER)
Mass and charge balanced.

The same reaction in each source database:
- Rhea 41267: N-(15Z-tetracosenoyl)-sphing-4-enine + H2O = (15Z)-tetracosenoate + sphing-4-enine
